MNXR193727: 7-dehydrocholesterol reductase

Reaction: fucosterol (MNXM1107486) + NADP(+) (MNXM5) = 5-dehydroisoavenasterol (MNXM1132781) + H(+) (MNXM1) + NADPH (MNXM738702)
Mass and charge balanced.
EC numbers: 1.3.1.21 (7-dehydrocholesterol reductase)

The same reaction in each source database:
- MetaCyc RXN-22198: fucosterol + NADP+ <= 5-dehydroisoavenasterol + NADPH + H+
